sod1 (ZFIN:ZDB-GENE-990415-258)
Organism: Danio rerio
Type: Gene Ontology causal activity model

Annotated activities:
- sod1 acts causally upstream of or within neuron cellular homeostasis [PMID 20504969]
- sod1 acts causally upstream of or within response to xenobiotic stimulus [PMID 18973944]
- sod1 acts causally upstream of or within response to methylmercury [PMID 15984772]
- sod1 acts causally upstream of or within response to metal ion [PMID 17855494]
- sod1 has superoxide dismutase activity [DOI:10.1021/jf970763e, PMID 12876653, PMID 17549562]